Pathway figure: Cyclooxygenase pathway of AA metabolism
Paper: Endocannabinoid Oxygenation by Cyclooxygenases, Lipoxygenases, and Cytochromes P450: Cross-Talk between the Eicosanoid and Endocannabinoid Signaling Pathways. Carol A. Rouzer, et al. Chem Rev. 2011 Oct 12;111(10):5899-5921. PMC3191732, F1
Automatic matches of the figure's words to Homo sapiens gene names (unchecked): MT-CO1, PGD, PGF, COCH, LTA

Caption: (a) Cyclooxygenase pathway of AA metabolism. AA is converted to PGG2 at the cyclooxygenase active site of COX-1 or COX-2 and is then reduced to PGH2 at the peroxidase active site. PGH2 spontaneously decomposes to yield PGE2 or PGD2, but these compounds, as well as PGF2α, PGI2, and TxA2, are also produced enzymatically by specific synthases. PGI2 and TXA2 are unstable and spontaneously decompose to yield 6-keto-PGF1α and TXB2, respectively. The ethanolamide and glyceryl ester of PGH2 produced from the metabolism of AEA and 2-AG, respectively, are converted to the same range of eicosanoid products as PGH2 with the exception of the TXA2 analogue. (b) Lipoxygenase pathway of AA metabolism. AA is converted by LOX enzymes to position-specific HPETEs, which are then reduced to the corresponding HETEs. 5-LOX also converts 5-HPETE to LTA4, which may then be metabolized to LTB4 or LTC4. The glutathionyl moiety of LTC4 is subject to enzymatic hydrolysis, yielding LTD4 and LTE4. The actions of multiple LOX enzymes lead to the formation of lipoxins. An example is provided for the synthesis of lipoxin A4 through multiple steps catalyzed by 5-LOX and either 15-LOX or 12-LOX. (c) Cytochromes P450 catalyze the epoxygenation of AA at each of the double bonds, producing the range of products shown.
